A KEGG ortholog group

[Pathways]
- Necroptosis (map04217)
- Cytosolic DNA-sensing pathway (map04623)
- TNF signaling pathway (map04668)
- Salmonella infection (map05132)

[Functional classification]
- KEGG Orthology (KO) > Brite Hierarchies > Protein families: metabolism > Protein kinases
- Enzymes > 2. Transferases > 2.7  Transferring phosphorus-containing groups > 2.7.11  Protein-serine/threonine kinases > 2.7.11.1  non-specific serine/threonine protein kinase
- Protein kinases > Serine/threonine kinases: TKL group > Other

This ortholog is mixed lineage kinase domain-like.
KEGG ortholog K08849
Symbol: MLKL
EC: 2.7.11.1

[Genes in model organisms]
- Homo sapiens (human): MLKL
- Mus musculus (house mouse): Mlkl
- Rattus norvegicus (rat): Mlkl

[References]
- Sun L et al. Mixed lineage kinase domain-like protein mediates necrosis signaling downstream of RIP3 kinase. Cell 148:213-27 (2012) doi:10.1016/j.cell.2011.11.031
